EC 3.2.1.22: alpha-galactosidase (BRENDA) (part 14 of 19)
Reaction: Hydrolysis of terminal, non-reducing alpha-D-galactose residues in alpha-D-galactosides, including galactose oligosaccharides, galactomannans and galactolipids

Molecular weight (continued):
- 38000 Da (PAGE under non-reducing conditions); Glycine max [Davis 1996]
- 38000 Da (alpha-galactosidase II, gel filtration); Vigna radiata var. radiata, Vicia faba [Dey 1972]
- 38000 Da (gel filtration); Medicago sativa [Dey 1972]
- 39800 Da (alpha-galactosidase II, gel filtration); Phaseolus vulgaris [Dey 1972]
- 39800 Da (x * 39800, calculation from nucleotide sequence); Solanum lycopersicum [Feurtado 2001]
- 39950 Da (1 * 39950, calculation from nucleotide sequence); Oryza sativa [Kim 2002]
- 40000 Da (1 * 40000, SDS-PAGE); Helianthus annuus [Kim 2003]
- 40000 Da (alpha-galactosidase I, gel filtration); Vigna radiata [Dey 1984]
- 40000 Da (alpha-galactosidase II, gel filtration); Lens culinaris [Dey 1983]
- 40000 Da (gel filtration); Oryza sativa [Kim 2002]
- 400000 Da (above, gel filtration); Thermus sp. T2 [Ishiguro 2001]
- 41000 Da (1 * 41000, SDS-PAGE); Oryza sativa [Kim 2002]
- 41000 Da (gel filtration); Helianthus annuus [Kim 2003]
- 41020 Da (calculated from amino acid sequence); Oryza sativa [Li 2007]
- 41520 Da (calculated from amino acid sequence); Oryza sativa [Li 2007]
- 42000 Da (SDS-PAGE); Oryza sativa [Li 2007]
- 42000 Da (gel filtration); Stachys affinis, Haliotis corrugata [Ueno 1980, Kusumoto 2000]
- 43000 Da; Trifolium repens [Williams 1977]
- 43000 Da (1 * 43000, SDS-PAGE); Haliotis corrugata [Kusumoto 2000]
- 43000 Da (disc gel electrophoresis); Trifolium repens [Williams 1978]
- 43390 Da (gel filtration); Vicia faba [Dey 1986]
- 44000 Da (alpha-galactosidase I, gel filtration); Solanum lycopersicum [Pressey 1984]
- 44000 Da (x * 44000, SDS-PAGE); Vicia faba [Celem 2008]
- 45000 Da (1 * 45000, SDS-PAGE); Saccharopolyspora erythraea [Post 2005]
- 45000 Da (gel filtration); Citrullus lanatus, Aspergillus niger [Itoh 1986, Adya 1977]
- 45000 Da (x * 45000, SDS-PAGE); Saccharopolyspora erythraea [Post 2005]
- 45856 Da (x * 61000, SDS-PAGE, x * 45856, calculated); Penicillium canescens [Sinitsyna 2008]
- 46000 Da (2 * 46000); Spodoptera frugiperda [Grossmann 2001]
- 46000 Da (mature lysosomal enzyme form, SDS-PAGE); Homo sapiens [Ishii 2007]
- 46000 Da (x * 46000, SDS-PAGE); Homo sapiens [Lukas 2013]
- 46000 Da (x * 46000, wild-type and mutant enzymes S65T, S65A and E66D, SDS-PAGE); Homo sapiens [Ishii 2000]
- 46000-49000 Da (gel filtration); Tenebrio molitor [Grossmann 2001]
- 46100 Da (deduced from cDNA); Bispora sp. [Wang 2010]
- 46620 Da (laser desorption time-of-flight analysis); Homo sapiens [Coppola 1994]
- 46620 Da (laser desorption time-off-flight analysis); Homo sapiens [Chen 2000a]
- 46850 Da (electrospray mass spectrometry); Homo sapiens [Chen 2000a]
- 46850 Da (electrospray mass spectroscopy); Homo sapiens [Coppola 1994]
- 47000 Da (gel filtration); Saccharum officinarum [Chinen 1981]
- 49800 Da (alpha-galactosidase A, 2 * 49800, SDS-PAGE); Homo sapiens [Scram 1981, Bishop 1981]
- 50000 Da (ER and Golgi enzyme forms, SDS-PAGE); Homo sapiens [Ishii 2007]
- 50000 Da (SDS-PAGE); Aspergillus terreus [Ferreira 2011]
- 50000 Da (alpha-galactosidase II, gel filtration); Acer pseudoplatanus [Dey 1972]
- 50000 Da (gel filtration); Trichoderma reesei [Zeilinger 1993]
- 50000 Da (larger form, gel filtration); Cucumis sativus [Smart 1980]
- 51000 Da (calculated from amino acid sequence); Escherichia coli [Nagao 1988]
- 51000 Da (x * 51000, SDS-PAGE); Halalkalibacterium halodurans [Anggraeni 2008]
- 51700 Da (native molecular mass); Aspergillus terreus [Ferreira 2011]
- 52000 Da (x * 52000, as SDS-PAGE analysis might overestimate the molecular size of glycoproteins it seems probable that the native alpha-galactosidase 2 is a tetramer, SDS-PAGE); Carica papaya [Soh 2006]
- 53000 Da (gel filtration, alpha-galactosidase II); Castanea sativa [Dey 1981a]
- 53514 Da (8 * 53514, calculation from nucleotide sequence); Thermus sp. T2 [Ishiguro 2001]
- 54500 Da (x * 54500, MALDI-TOF, x * 60000, SDS-PAGE, extracellular enzyme); Debaryomyces hansenii [Viana 2009]
- 54800 Da (x * 54800, MALDI-TOF, x * 61000, SDS-PAGE, intracellular enzyme); Debaryomyces hansenii [Viana 2009]
- 55100 Da (gel filtration, isoenzyme AgaS-m1); Phlebia radiata [Prendecka 2003]
- 56000 Da (4 * 56000, SDS-PAGE); Ganoderma lucidum [Sripuan 2003]
- 56000 Da (disc gel electrophoresis, alpha-galactosidase III); Aspergillus tamarii [Civas 1984a]
- 57000 Da (alpha-galactosidase 1, gel filtration); Carica papaya [Soh 2006]
- 57000 Da (alpha-galactosidase II, gel filtration); Vicia dumetorum [Dey 1972]
- 57000 Da (gel filtration); Medicago sativa [Itoh 1979]
- 57000 Da (x * 57000, SDS-PAGE); Thermomyces lanuginosus [Puchart 2000]
- 57900 Da (gel filtration, isoenzyme AgaS-m2); Phlebia radiata [Prendecka 2003]
- 58850 Da (gel filtration, isoenzyme AgaS-b2); Phlebia radiata [Prendecka 2003]
- 60000 Da (gel filtration); Umbelopsis vinacea [Shibuya 1997]
- 60000 Da (x * 54500, MALDI-TOF, x * 60000, SDS-PAGE, extracellular enzyme); Debaryomyces hansenii [Viana 2009]
- 60180 Da (gel filtration, isoenzyme AgaS-b3); Phlebia radiata [Prendecka 2003]
- 60240 Da (gel filtration, isoenzyme AgaS-b1); Phlebia radiata [Prendecka 2003]
- 61000 Da (1 * 61000, SDS-PAGE); Thermotoga neapolitana [Miller 2001]
- 61000 Da (gel filtration); Thermotoga neapolitana [Duffaud 1997]
- 61000 Da (x * 54800, MALDI-TOF, x * 61000, SDS-PAGE, intracellular enzyme); Debaryomyces hansenii [Viana 2009]
- 61000 Da (x * 61000, SDS-PAGE, x * 45856, calculated); Penicillium canescens [Sinitsyna 2008]
- 62000 Da (2 * 62000, SDS-PAGE); Thermotoga maritima [Miller 2001]
- 62000 Da (gel filtration); Thermotoga maritima, Diehliomyces microsporus [Liebl 1998, Yang 2015]
- 63000 Da (SDS-PAGE); Talaromyces flavus [Simerska 2007]
- 64000 Da (2 * 64000, alpha-Gal I, alpha-Gal II and alpha-Gal III, SDS-PAGE); Aspergillus niger [Ademark 2001]
- 64000 Da (SDS-PAGE); Bispora sp. [Wang 2010]
- 64000 Da (x * 64000, SDS-PAGE); Aspergillus oryzae [Dhananjay 2009]
- 64220 Da (gel filtration, isoenzyme AgaS-m3); Phlebia radiata [Prendecka 2003]
- 70700 Da (gel filtration); Aspergillus ficuum [Zapater 1990]
- 70800 Da (alpha-galactosidase I, gel filtration); Lupinus angustifolius [Plant 1982]
- 72300 Da (SDS-PAGE); Aspergillus terreus [Ferreira 2011]
- 75000 Da (SDS-PAGE after treatment with endoglycosidase, recombinant protein); Rasamsonia emersonii [Simila 2010]
- 77000 Da (dormant seeds, alpha-galactosidase II, gel filtration); Vicia sativa [Dey 1972]
- 77300 Da (gel filtration); Aspergillus terreus [Ferreira 2011]
- 78000 Da (SDS-PAGE); Rhizopus sp. [Cao 2007]
- 79900 Da (SDS-PAGE); Geobacillus stearothermophilus [Gote 2006]
- 80000 Da (2 * 80000, SDS-PAGE); Bifidobacterium breve, Caldanaerobius polysaccharolyticus, Pseudoalteromonas sp. [Xiao 2000, King 2002, Bakunina 2014]
- 80000 Da (4 * 80000); Corynebacterium murisepticum [Nadkarni 1992]
- 80000 Da (analytical ultracentrifugation under denaturing condition, monomer); Saccharomyces cerevisiae [Fernandez-Leiro 2010b]
- 80000 Da (x * 80000, SDS-PAGE); Yersinia pestis [Cao 2008]
- 80000 Da (x * 80000, SDS-PAGE, x * 81858, calculated); Penicillium canescens [Sinitsyna 2008]
- 80055 Da (2 * 80055, calculated from amino acid sequence); Pseudoalteromonas sp. [Balabanova 2010]
- 80300 Da (2 * 80300, SDS-PAGE); Pseudoalteromonas sp. [Balabanova 2010]
- 80300 Da (4 * 80300); Geobacillus stearothermophilus [Fridjonsson 1999]
- 80500 Da (2 * 81500, calculated, 2 * 80500, SDS-PAGE); Bifidobacterium breve [Zhao 2008]
- 80500 Da (alpha-galactosidase II, 3 * 80500); Bacteroides ovatus [Gheradini 1985]
- 81500 Da (2 * 81500, calculated, 2 * 80500, SDS-PAGE); Bifidobacterium breve [Zhao 2008]
- 81858 Da (x * 80000, SDS-PAGE, x * 81858, calculated); Penicillium canescens [Sinitsyna 2008]
- 82000 Da (3 * 82000, SDS-PAGE); Rhizopus sp. ACCC 30795 [Cao 2009b]
- 82000 Da (SDS-PAGE); Flavobacterium sp. [Zhou 2010]
- 82300 Da (x * 82300, calculated from amino acid sequence); Sphingomonas sp. [Zhou 2012]
- 82800 Da (3 * 82800, calculated, 3 * 85000, SDS-PAGE); Bifidobacterium bifidum [Goulas 2009]
- 82940 Da (or dimer, 3 * 82940, calculated); Fusarium sp. [Cao 2009a]
- 82940 Da (or trimer, 2 * 82940, calculated); Fusarium sp. [Cao 2009a]
- 82950 Da (2 * 82950, gel filtration); Geobacillus stearothermophilus [Gote 2006]
- 83000 Da (SDS-PAGE); Aspergillus nidulans [Nakai 2010]
- 84000 Da (4 * 84000, ultrafiltration); Limosilactobacillus fermentum [Carrera-Silva 2006]
- 85000 Da (3 * 82800, calculated, 3 * 85000, SDS-PAGE); Bifidobacterium bifidum [Goulas 2009]
- 85000 Da (alpha-galactosidase I, 3 * 85000); Bacteroides ovatus [Gheradini 1985]
- 85500 Da (x * 85500, SDS-PAGE); Sphingomonas sp. [Zhou 2012]
- 86000 Da (SDS-PAGE); Lactobacillus acidophilus [Fredslund 2011]
- 87000 Da (4 * 87000); Aspergillus nidulans [Rios 1993]
- 87000 Da (gel filtration); Cajanus indicus [Dey 1972]
- 93000 Da (native enzyme, SDS-PAGE); Thermomyces lanuginosus [Rezessy-Szabo 2007a]
- 94000 Da (ultracentrifugation); Spodoptera frugiperda [Grossmann 2001]
- 95000 Da (sucrose density gradient centrifugation, gel filtration); Homo sapiens [Mapes 1973a]
- 96600 Da (gel filtration); Homo sapiens [Bishop.D.F.; Sweely 1978]
- 99000 Da (SDS-PAGE); Pleurotus floridanus [Ramalingam 2007]

pH optimum:
- 2.5-3.5 (alpha-galactosidase II, p-nitrophenyl alpha-D-galactoside as substrate); Vicia faba [Dey 1972]
- 2.5-4.5; Athelia rolfsii [Kaji 1972]
- 3 (alpha-galactosidase 2); Carica papaya [Soh 2006]
- 3-3.5 (alpha-galactosidase I, p-nitrophenyl alpha-D-galactoside as substrate); Vicia faba [Dey 1972]
- 3-3.5 (alpha-galactosidase II); Pisum sativum [Dey 1972]
- 3-4 (alpha-galactosidase II); Umbelopsis vinacea [Shibuya 1997]
- 3-5 (o-nitrophenyl alpha-D-galactoside as substrate); Calvatia cyanthiformis [Dey 1972]
- 3-5 (raffinose as substrate); Umbelopsis vinacea [Dey 1972]
- 3-6.5 (alpha-galactosidase I); Pisum sativum [Dey 1972]
- 3.2; Trigonella foenum-graecum [Dey 1972]
- 3.2-3.8; Helix pomatia [Dey 1972]
- 3.5; Phanerodontia chrysosporium, Bispora sp. [Brumer III 1999a, Wang 2010]
- 3.5 (alpha-galactosidase 3); Carica papaya [Soh 2006]
- 3.5 (ceramide trihexoside); Homo sapiens [Mae Wan Ho 1973]
- 3.5-4.5; Talaromyces flavus [Simerska 2007]
- 3.5-4.5 (1-naphthyl alpha-D-galactoside, 2-naphthyl alpha-D-galactoside or 6-bromo-2-naphthyl alpha-D-galactoside as substrate); Saccharomyces sp. [Dey 1972]
- 3.5-4.5 (alpha-galactosidase II, raffinose as substrate); Vicia faba [Dey 1972]
- 3.5-5.3 (melibiose as substrate); Saccharomyces sp. [Dey 1972]
- 3.5-5.5 (alpha-galactosidase I, raffinose as substrate); Vicia faba [Dey 1972]
- 3.6-4.2; Coffea sp. [Dey 1972]
- 3.8; Phanerodontia chrysosporium [Brumer III 1999b]
- 3.8-4.5 (p-nitrophenyl alpha-D-galactoside as substrate); Aspergillus niger [Dey 1972]
- 4; Vonarxula javanica, Trichoderma reesei, Aspergillus terreus, Fusarium sp. [Cavazzoni 1987, Zeilinger 1993, Falkoski 2006, Cao 2009a]
- 4 (immobilized enzyme); Debaryomyces hansenii [Baffa Junior 2018]
- 4 (p-nitrophenyl alpha-D-galactoside as substrate); Medicago sativa [Itoh 1979]
- 4-4.5; Homo sapiens [Ishii 2007]
- 4-4.5 (kidney); Rattus norvegicus [Dey 1972]
- 4-5; Saccharomyces pastorianus, Aspergillus nidulans, Penicillium canescens [Lazo 1978, Rios 1993, Sinitsyna 2008]
- 4-5 (p-nitrophenyl alpha-D-galactoside as substrate); Canavalia ensiformis [Dey 1972]
- 4-6; Streptomyces olivaceus [Dey 1972]
- 4-6 (9917S2, 9929S1, 053A1, 096S14); Streptomyces olivaceus [Oishi 1975]
- 4-6 (stachyose or o-nitrophenyl alpha-D-galactoside as substrate); Umbelopsis vinacea [Dey 1972]
- 4.1 (D-galactosyl-D-galactosyl-D-glucosyl-N-acylsphingosine); Homo sapiens [Kusiak 1978a]
- 4.2; Citrullus lanatus subsp. vulgaris, Mus musculus [Dey 1972, Lusis 1976]
- 4.2 (wild-type and mutant enzymes S65T, S65A and S65D); Homo sapiens [Ishii 2000]
- 4.2-4.8 (melibiitol as substrate); Aspergillus niger [Dey 1972]
- 4.3 (4-methylumbelliferyl-alpha-D-galactopyranoside as substrate); Homo sapiens [Dean 1979b]
- 4.4; Homo sapiens [Poulos 1978]
- 4.4 (4-methylumbelliferyl-alpha-D-galactopyranoside); Homo sapiens [Kusiak 1978a]
- 4.5; Saccharum officinarum, Dictyostelium discoideum, Rasamsonia emersonii, Rhizomucor miehei [Chinen 1981, Kilpatrick D.C.; Stirling 1976, Simila 2010, Katrolia 2012]
- 4.5 (alpha-galactosidase I); Castanea sativa [Dey 1981a]
- 4.5 (alpha-galactosidase II); Cajanus indicus [Dey 1974]
- 4.5 (methylumbelliferyl alpha-galactoside); Homo sapiens [Mae Wan Ho 1973]
- 4.5 (natural substrates); Citrullus lanatus [Itoh 1986]
- 4.5 (raffinose as substrate); Medicago sativa [Itoh 1979]
- 4.5-5; Trametes cinnabarina, Monascus pilosus, Thermomyces lanuginosus, Aspergillus flavipes, Penicillium chrysogenum sp. 23 [Mitsutomi 1985, Wong 1986, Puchart 2000, Ozsoy 2003, Yakimova 2017]
- 4.5-5 (alpha-galactosidase II); Cyamopsis tetragonoloba [McCleary 1988]
- 4.5-5.5 (alpha-galactosidase II); Medicago sativa [McCleary 1988]
- 4.5-6.5 (098SA1); Streptomyces olivaceus [Oishi 1975]
- 4.6; Trigonella foenum-graecum, Homo sapiens [Dey 1972, Tsukimura 2011]
- 4.6 (phenyl alpha-D-galactoside as substrate); Aspergillus paxillus [Dey 1972]
- 4.6 (wild-type and mutant enzymes Q279E and R301Q); Homo sapiens [Kase 2000]
- 4.6-5; Pleurotus floridanus [Ramalingam 2007]
- 4.7; Lens culinaris [Dey 1983]
- 4.8; Limosilactobacillus fermentum, Rhizopus sp., Rhizopus sp. ACCC 30795 [Carrera-Silva 2006, Cao 2007, Cao 2009b]
- 4.8 (o-nitrophenyl-alpha-N-acetyl-galactosaminide as substrate); Homo sapiens [Dean 1979b]
- 4.9 (brain); Rattus norvegicus [Dey 1972]

References:
[Plant 1982] Plant, A.R.; Moore, K.G. alpha-D-Mannosidase and alpha-D-galactosidase from protein bodies of Lupinus angustifolius cotyledons (1982), Phytochemistry, 21, 985-989.
[Kusiak 1978a] Kusiak, J.W.; Quirk, J.M.; Brady, R.O. Ceramide trihexosidase from human placenta (1978), Methods Enzymol., 50, 533-537.
[Mapes 1973a] Mapes, C.A.; Suelter, C.H.; Sweeley, C.C. Isolation and characterization of ceramide trihexosidases (form A) from human plasma (1973), J. Biol. Chem., 248, 2471-2479.
[Mae Wan Ho 1973] Mae Wan Ho Hydrolysis of ceramide trihexoside by a specific alpha-galactosidase from human liver (1973), Biochem. J., 133, 1-10.
[Poulos 1978] Poulos, A.; Beckman, K. Trihexosylceramide alpha-galactosidase of human leucocytes (1978), Clin. Chim. Acta, 89, 35-45.
[Dey 1972] Dey, P.M.; Pridham, J.B. Biochemistry of alpha-galactosidases (1972), Adv. Enzymol. Relat. Areas Mol. Biol., 36, 91-130.
[McCleary 1988] McCleary, B.V. alpha-D-Galactosidase from lucerne and guar seed (1988), Methods Enzymol., 160, 627-632.
[Mitsutomi 1985] Mitsutomi, M.; Uchida, Y.; Ohtakara, A. Immobilization of thermostable alpha-galactosidase from Pycnoporus cinnabarinus on chitin and some properties of the immobilized enzyme (1985), J. Ferment. Technol., 63, 325-329.
[Nagao 1988] Nagao, Y.; Nakada, T.; Imoto, M.; Shimamoto, T.; Sakai, S.; Tsuda, M.; Tsuchiya, T. Purification and analysis of the structure of alpha-galactosidase from Escherichia coli (1988), Biochem. Biophys. Res. Commun., 1, 236-241.
[Shibuya 1997] Shibuya, H.; Kobayashi, H.; Sato, T.; Kim, W.S.; Yoshida, S.; Kaneko, S.; Kasamo, K.; Kusakabe, I. Purification, characterization and cDNA cloning of a novel alpha-Galactosidase from Mortierella vinacea (1997), Biosci. Biotechnol. Biochem., 61, 592-598.
[Cavazzoni 1987] Cavazzoni, V.; Adami, A.; Craveri, R. alpha-Galactosidase from yeast Candida javanica (1987), Appl. Microbiol. Biotechnol., 26, 555-559.
[Wong 1986] Wong, H.C.; Hu, C.A.; Yeh, H.L.; Su, W.; Lu, H.C.; Lin, C.F. Production, purification and characterization of alpha-galactosidase from Monascus pilosus (1986), Appl. Environ. Microbiol., 52, 1147-152.
[Dey 1983] Dey, P.M.; Campillo, E.M.D.; Lezica R.P. Characterization of a glycoprotein alpha-Galactosidase from lentil seeds (Lens culinaris) (1983), J. Biol. Chem., 258, 923-929.
[Itoh 1986] Itoh, T.; Uda, Y.; Nakagawa, H. Purification and characterization of alpha-galactosidase from watermelon (1986), J. Biochem., 99, 243-250.
[Gheradini 1985] Gheradini, F.; Babcock, M.; Salyers, A.A. Purification and characterization of two alpha-galactosidases associated with catabolism of guar gum and other alpha-galactosides by Bacteroides ovatus (1985), J. Bacteriol., 161, 500-506.
[Dey 1986] Dey, P.M.; Naik, S.; Pridham, J.B. Properties of alpha-galactosidase II2 from Vicia faba seeds (1986), Planta, 167, 114-118.
[Civas 1984a] Civas, A.; Eberhard, R.; Le Dizet, P.; Petek, F. Glycosidases induced in Aspergillus tamarii. Secreted alpha-D-galactosidase and beta-D-mannase (1984), Biochem. J., 219, 857-863.
[Pressey 1984] Pressey, R. Tomato alpha-Galactosidases: conversion of human type B erythrocytes to type O (1984), Phytochemistry, 23, 55-58.
[Dey 1984] Dey, P.M. Characteristic features of an alpha-galactosidase from mung beans (1984), Eur. J. Biochem., 140, 385-390.
[Scram 1981] Scram, A.W.; Tager, J.M. The specificity of lysosomal hydrolases: human alpha-Galactosidas isoenzymes (1981), Trends Biochem. Sci., 6, 328-330.
[Chinen 1981] Chinen, I.; Nakamura, T.; Fukuda, N. Purification and properties of alpha-galactosidase from immature stalks of Saccharum officinarum (sugar cane) (1981), J. Biochem., 90, 1453-1461.
[Dey 1981a] Dey, P.M. alpha-Galactosidase from sweet chestnut seeds (1981), Phytochemistry, 20, 1493-1496.
[Bishop 1981] Bishop, D.F.; Desnick, R.F. Affinity purification of alpha-galactosidase A from human spleen, placenta, and plasma with elemination of pyrogene contamination (1981), J. Biol. Chem., 256, 1307-1316.
[Ueno 1980] Ueno, Y.; Ikami, T.; Yamauchi, R.; Kato, K. Purification and some properties of alpha-galactosidase from tubers of Stachys affinis (1980), Agric. Biol. Chem., 44, 2623-2629.
[Smart 1980] Smart, E.L.; Pharr, D.M. Characterization of alpha-Galactosidas from cucumber leaves (1980), Plant Physiol., 66, 731-734.
[Dean 1979b] Dean, K.J.; Sweeley, C.C. Studies on human liver alpha-galactosidase. II Purification and enzymatic properties of alpha-Galactosidas B (alpha-N-acetylgalactosaminidase) (1979), J. Biol. Chem., 254, 10001-10005.
[Itoh 1979] Itoh, T.; Shimura, S.; Adachi, S. alpha-galactosidase from alfalfa seeds (Medicago, sativa L.) (1979), Agric. Biol. Chem., 43, 1499-1504.
[Williams 1978] Williams, J.; Villaroya H.; Petek, F. alpha-Galactosidases II, III and IV from seeds of Trifolium repens (1978), Biochem. J., 175, 1069-1077.
[Lazo 1978] Lazo, P.S.; Ochoa, A.G.; Gascon, S. alpha-Galactosidase (melibiase) from Saccharomyces carlsbergensis: structural and kinetic properties (1978), Arch. Biochem. Biophys., 191, 316-324.
[Bishop.D.F.; Sweely 1978] Bishop.D.F.; Sweely, C.C. Plasma alpha-galactosidase A: properties and comparisons with tissue alpha-Galactosidas (1978), Biochim. Biophys. Acta, 525, 399-409.
[Williams 1977] Williams, J.; Villarroya, H.; Petek, F. Purification and properties of an alpha-D-galactoside galactohydrolase from seeds of Trifolium repens (white clover) (1977), Biochem. J., 161, 509-515.
[Adya 1977] Adya, S.; Elbein, A.D. Glycoprotein enzymes secreted by Aspergillus niger: purification and properties of alpha-galactosidase (1977), J. Bacteriol., 129, 850-856.
[Kilpatrick D.C.; Stirling 1976] Kilpatrick D.C.; Stirling, J.L. Properties and developmental regulation of an alpha-galactosidase from Dictyostelium discoideum (1976), Biochem. J., 158, 409-417.
[Oishi 1975] Oishi, K.; Aida, K. Sugar specificity in the induction and on the activity of Streptomyces alpha-D-Galactosidas (1975), Agric. Biol. Chem., 39, 2129-2135.
[Lusis 1976] Lusis, A.J.; Paigen, K. Properties of mouse alpha-galactosidase (1976), Biochim. Biophys. Acta, 437, 487-497.
[Dey 1974] Dey, P.M.; Dixon, M. Separation and properties of alpha-galactosidase and beta-galactosidase from Cajanus indicus (1974), Biochim. Biophys. Acta, 370, 296-275.
[Kaji 1972] Kaji, A.; Yoshihara, O. Purification and properties of alpha-galactosidasr produced by Corticium rolfsii (1972), Agric. Biol. Chem., 36, 1335-1342.
[Davis 1996] Davis, M.O.; Hata, D.J.; Johnson, S.A.; Walker, J.C.; Smith, D.S. Cloning, expression and characterization of a blood group B active recombinant alpha-D-galactosidase from soybean (Glycine max) (1996), Biochem. Mol. Biol. Int., 39, 471-185.
[Fridjonsson 1999] Fridjonsson, O.; Watzlawick, H.; Gehweiler, A.; Mattes, R. Thermostable alpha-Galactosidas from Bacillus stearothermophilus NUB3621: cloning, sequencing and characterization (1999), FEMS Microbiol. Lett., 176, 147-153.
[Brumer III 1999a] Brumer III, H.; Sims, P.F.G.; Sinnott.M.L. Lignocellulose degradation by Phanerochaete chrysosporium: purification and characterization of the main alpha-galactosidase (1999), Biochem. J., 339, 43-53.
[Zeilinger 1993] Zeilinger, S.; Kristufek, D.; Arisan-Atac, I.; Hodits, R.; Kubicek, C.P. Conditions of formation, purification, and characterization of an alpha-galactosidase of Trichoderma reesei RUT C-30 (1993), Appl. Biochem. Biotechnol., 59, 1347-1353.
[Duffaud 1997] Duffaud, G.D.; McCutchen, C.M.; Leduc, P.; Parker, K.N.; Kelly, R.M. Purification and characterization of extremely thermostable beta-mannanase, beta-mannosidase, and alpha-galactosidase from the hyperthermophilic eubacterium Thermotoga neopolitana 5068 (1997), Appl. Biochem. Biotechnol., 63, 169-177.
[Liebl 1998] Liebl, W.; Wagner, B.; Schellhase, J. Properties of an alpha-Galactosidas, and structure of its gene galA, within an alpha- and beta-galactoside utilization gene cluster of the hyperthermophilic bacterium Thermotoga maritima (1998), Syst. Appl. Microbiol., 21, 1-11.
[Nadkarni 1992] Nadkarni, M.A.; Nair, C.K.K.; Pandey, N.V.; Pradhan, D.S. Characterization of alpha-galactosidase from Corynebacterium muresepticum and mechanism of its induction (1992), J. Gen. Appl. Microbiol., 38, 23-34.
[Zapater 1990] Zapater, I.G.; Ullah, A.H.J.; Wodzinsky, R.J. Extracellular alpha-galactosidase (e.c. 3.2.1.22) from Aspergillus ficuum NRRL 3135 purification and characterization (1990), Prep. Biochem., 20, 263-296.
[Coppola 1994] Coppola, G.; Yan, Y.; Hantzopoulos, P.; Segura, E.; Stroh, J.G.; Calhoun, D.H. Characterization of glycosylated and catalytically active recombinant human alpha-galactosidase A using baculovirus vector (1994), Gene, 14, 197-203.
[Rios 1993] Rios, S.; Pedregosa, A.M.; Monistrol, I.F.; Laborda, F. Purification and molecular properties of an alpha-galactosidase synthesized and secreted by Aspergillus nidulans (1993), FEMS Microbiol. Lett., 112, 35-42.
[Prendecka 2003] Prendecka, M.; Szyjka, K.; Rogalski, J. Purification and properties of alpha-galactosidase isozymes from Phlebia radiata (2003), Acta Microbiol. Pol., 52, 25-33.
[Ishiguro 2001] Ishiguro, M.; Kaneko, S.; Kuno, A.; Koyama, Y.; Yoshida, S.; Park, G.G.; Sakakibara, Y.; Kusakabe, I.; Kobayashi, H. Purification and characterization of the recombinant Thermus sp. strain T2 alpha-galactosidase expressed in Escherichia coli (2001), Appl. Environ. Microbiol., 67, 1601-1606.
[Ishii 2000] Ishii, S.; Suzuki, Y.; Fan, J.Q. Role of Ser-65 in the activity of alpha-galactosidase A: characterization of a point mutation (S65T) detected in a patient with Fabry disease (2000), Arch. Biochem. Biophys., 377, 228-233.
[Kase 2000] Kase, R.; Bierfreund, U.; Klein, A.; Kolter, T.; Utsumi, K.; Itoh, K.; Sandhoff, K.; Sakuraba, H. Characterization of two alpha-galactosidase mutants (Q279E and R301Q) found in an atypical variant of fabry disease (2000), Biochim. Biophys. Acta, 1501, 227-235.
[Puchart 2000] Puchart, V.; Vrsanska, M.; Bhat, M.K.; Biely, P. Purification and characterization of alpha-galactosidase from a thermophilic fungus Thermomyces lanuginosus (2000), Biochim. Biophys. Acta, 1524, 27-37.
[Sripuan 2003] Sripuan, T.; Aoki, K.; Yamamoto, K.; Tongkao, D.; Kumagai, H. Purification and characterization of thermostable alpha-galactosidase from Ganoderma lucidum (2003), Biosci. Biotechnol. Biochem., 67, 1485-1491.
[Xiao 2000] Xiao, M.; Tanaka, K.; Quian, X.M.; Yamamoto, K.; Kumagai, H. High-yield production and characterization of alpha-galactosidase from Bifidobacterium breve grown on raffinose (2000), Biotechnol. Lett., 22, 747-751.
[Kim 2003] Kim, W.D.; Kaneko, S.; Park, G.G.; Tanaka, H.; Kusakabe, I.; Kobayashi, H. Purification and characterization of alpha-galactosidase from sunflower seeds (2003), Biotechnol. Lett., 25, 353-358.
[Ozsoy 2003] Ozsoy, N.; Berkkan, H. Production and characterization of alpha-galactosidase from Aspergillus flavipes (2003), Cell Biochem. Funct., 21, 387-389.
[Grossmann 2001] Grossmann, G.A.; Terra, W.R. alpha-Galactosidases from the larval midgut of Tenebrio molitor (coleoptera) and Spodoptera frugiperda (lepidoptera) (2001), Comp. Biochem. Physiol. B, 128, 109-122.
[Kusumoto 2000] Kusumoto, K.; Shirahata, S.; Kamei, Y. Purification and characterization of alpha-D-galactosidase produced by ADG cell line established from abalon digestive gland (2000), Cytotechnology, 33, 47-52.
[Ademark 2001] Ademark, P.; Larsson, M.; Tjerneld, F.; Stalbrand, H. Multiple alpha-galactosidases from Aspergillus niger: purification, characterization and substrate specificities (2001), Enzyme Microb. Technol., 29, 441-448.
[King 2002] King, M.R.; White, B.A.; Blaschek, H.P.; Chassy, B.M.; Mackie, R.I.; Cann, I.K.O. Purification and characterization of a thermostable alpha-galactosidase from Thermoanaerobacterium polysaccharolyticum (2002), J. Agric. Food Chem., 50, 5676-5682.
[Feurtado 2001] Feurtado, J.A.; Banik, M.; Bewley, J.D. the cloning and characterization of alpha-galactosidase present during and following germination of tomato (Lycopersicon esculentum Mill.) seed (2001), J. Exp. Bot., 52, 1239-1249.
[Miller 2001] Miller, E.S.; Parker, K.N.; Liebl, W.; Lam, D.; Callem, W.; Snead, M.A.; mathur, E.J.; Short, J.M.; Kelly, R.M. alpha-D-Galactosidases from Thermotoga species (2001), Methods Enzymol., 330, 246-260.
[Kim 2002] Kim, W.D.; Kobayashi, O.; Kaneko, S.; Sakakibara, Y.; Park, G.G.; Kusakabe, I.; Tanaka, H.; Kobayashi, H. alpha-Galactosidase from cultured rice (Oryza sativa L. var. Nipponbare) cells (2002), Phytochemistry, 61, 621-630.
[Chen 2000a] Chen, Y.; Jin, M.; Goodrich, L.; Smith, G.; Coppola, G.; Calhoun, D.H. Purification and characterization of human alpha-galactosidase A expressed in insect cells using a baculovirus vector (2000), Protein Expr. Purif., 20, 228-236.
[Post 2005] Post, D.A.; Luebke, V.E. Purification, cloning, and properties of alpha-galactosidase from Saccharopolyspora erythraea and its use as a reporter system (2005), Appl. Microbiol. Biotechnol., 67, 91-96.
[Soh 2006] Soh, C.P.; Ali, Z.M.; Lazan, H. Characterisation of an alpha-galactosidase with potential relevance to ripening related texture changes (2006), Phytochemistry, 67, 242-254.
[Ishii 2007] Ishii, S.; Chang, H.H.; Kawasaki, K.; Yasuda, K.; Wu, H.L.; Garman, S.C.; Fan, J.Q. Mutant alpha-galactosidase A enzymes identified in Fabry disease patients with residual enzyme activity: biochemical characterization and restoration of normal intracellular processing by 1-deoxygalactonojirimycin (2007), Biochem. J., 406, 285-295.
[Rezessy-Szabo 2007a] Rezessy-Szabo, J.M.; Nguyen, Q.D.; Hoschke, A.; Braet, C.; Hajos, G.; Claeyssens, M. A novel thermostable alpha -galactosidase from the thermophilic fungus Thermomyces lanuginosus CBS 395.62/b: Purification and characterization (2007), Biochim. Biophys. Acta, 1770, 55-62.
[Li 2007] Li, S.; Kim, W.D.; Kaneko, S.; Prema, P.A.; Nakajima, M.; Kobayashi, H. Expression of rice (Oryza sativa L. var. Nipponbare) alpha-galactosidase genes in Escherichia coli and characterization (2007), Biosci. Biotechnol. Biochem., 71, 520-526.
[Carrera-Silva 2006] Carrera-Silva, E.A.; Silvestroni, A.; LeBlanc, J.G.; Piard, J.C.; Savoy de Giori, G.; Sesma, F. A thermostable alpha-galactosidase from Lactobacillus fermentum CRL722: genetic characterization and main properties (2006), Curr. Microbiol., 53, 374-378.
[Cao 2007] Cao, Y.; Yang, P.; Shi, P.; Wang, Y.; Luo, H.; Meng, K.; Zhang, Z.; Wu, N.; Yao, B.; Fan, Y. Purification and characterization of a novel protease-resistant alpha-galactosidase from Rhizopus sp. F78 ACCC 30795 (2007), Enzyme Microb. Technol., 41, 835-841.
[Ramalingam 2007] Ramalingam, S.T.; Saraswathy, N.; Sadasivam, S.; Subha, K.; Poorani, N. Purification and properties of alpha-galactosidase from white-rot fungus Pleurotus florida (2007), Indian J. Biochem. Biophys., 44, 76-81.
[Falkoski 2006] Falkoski, D.L.; Guimaraes, V.M.; Callegari, C.M.; Reis, A.P.; de Barros, E.G.; de Rezende, S.T. Processing of soybean products by semipurified plant and microbial alpha-galactosidases (2006), J. Agric. Food Chem., 54, 10184-10190.
[Simerska 2007] Simerska, P.; Monti, D.; Cechova, I.; Pelantova, H.; Mackova, M.; Bezouska, K.; Riva, S.; Kren, V. Induction and characterization of an unusual alpha-D-galactosidase from Talaromyces flavus (2007), J. Biotechnol., 128, 61-71.
[Gote 2006] Gote, M.M.; Khan, M.I.; Gokhale, D.V.; Bastawde, K.B.; Khire, J.M. Purification, characterization and substrate specificity of thermostable alpha-galactosidase from Bacillus stearothermophilus (NCIM-5146) (2006), Process Biochem., 41, 1311-1317.
[Goulas 2009] Goulas, T.; Goulas, A.; Tzortzis, G.; Gibson, G.R. A novel alpha-galactosidase from Bifidobacterium bifidum with transgalactosylating properties: gene molecular cloning and heterologous expression (2009), Appl. Microbiol. Biotechnol., 82, 471-477.
[Cao 2009a] Cao, Y.; Wang, Y.; Meng, K.; Bai, Y.; Shi, P.; Luo, H.; Yang, P.; Zhou, Z.; Zhang, Z.; Yao, B. A novel protease-resistant alpha-galactosidase with high hydrolytic activity from Gibberella sp. F75: gene cloning, expression, and enzymatic characterization (2009), Appl. Microbiol. Biotechnol., 83, 875-884.
[Sinitsyna 2008] Sinitsyna, O.A.; Fedorova, E.A.; Vakar, I.M.; Kondratieva, E.G.; Rozhkova, A.M.; Sokolova, L.M.; Bubnova, T.M.; Okunev, O.N.; Chulkin, A.M.; Vinetsky, Y.P.; Sinitsyn, A.P. Isolation and characterization of extracellular alpha-galactosidases from Penicillium canescens (2008), Biochemistry (Moscow), 73, 97-106.
[Cao 2008] Cao, Y.; Huang, H.; Meng, K.; Yang, P.; Shi, P.; Wang, Y.; Luo, H.; Zhang, Z.; Wu, N.; Yao, B. Cloning and functional expression of an alpha-galactosidase from Yersinia pestis biovar Microtus str. 91001 (2008), Biosci. Biotechnol. Biochem., 72, 2203-2205.
[Anggraeni 2008] Anggraeni, A.A.; Sakka, M.; Kimura, T.; Ratanakhaokchai, K.; Kitaoka, M.; Sakka, K. Characterization of Bacillus halodurans alpha-galactosidase Mel4A encoded by the mel4A gene (BH2228) (2008), Biosci. Biotechnol. Biochem., 72, 2459-2462.
[Zhao 2008] Zhao, H.; Lu, L.; Xiao, M.; Wang, Q.; Lu, Y.; Liu, C.; Wang, P.; Kumagai, H.; Yamamoto, K. Cloning and characterization of a novel alpha-galactosidase from Bifidobacterium breve 203 capable of synthesizing Gal-alpha-1,4 linkage (2008), FEMS Microbiol. Lett., 285, 278-283.
[Viana 2009] Viana, P.A.; de Rezende, S.T.; Passos, F.M.; Oliveira, J.S.; Teixeira, K.N.; Santos, A.M.; Bemquerer, M.P.; Rosa, J.C.; Santoro, M.M.; Guimaraes, V.M. Debaryomyces hansenii UFV-1 intracellular alpha-galactosidase characterization and comparative studies with the extracellular enzyme (2009), J. Agric. Food Chem., 57, 2515-2522.
[Dhananjay 2009] Dhananjay, S.K.; Mulimani, V.H. Three-phase partitioning of alpha-galactosidase from fermented media of Aspergillus oryzae and comparison with conventional purification techniques (2009), J. Ind. Microbiol. Biotechnol., 36, 123-128.
[Celem 2008] Celem, E.B.; Onal, S. Purification of alpha-galactosidase by affinity precipitation with alginate (2008), Prep. Biochem. Biotechnol., 38, 348-357.
[Cao 2009b] Cao, Y.; Wang, Y.; Luo, H.; Shi, P.; Meng, K.; Zhou, Z.; Zhang, Z.; Yao, B. Molecular cloning and expression of a novel protease-resistant GH-36 alpha-galactosidase from Rhizopus sp. F78 ACCC 30795 (2009), J. Microbiol. Biotechnol., 19, 1295-1300.
[Balabanova 2010] Balabanova, L.A.; Bakunina, I.Y.; Nedashkovskaya, O.I.; Makarenkova, I.D.; Zaporozhets, T.S.; Besednova, N.N.; Zvyagintseva, T.N.; Rasskazov, V.A. Molecular characterization and therapeutic potential of a marine bacterium Pseudoalteromonas sp. KMM 701 alpha-galactosidase (2010), Mar. Biotechnol., 12, 111-120.
[Ferreira 2011] Ferreira, J.G.; Reis, A.P.; Guimaraes, V.M.; Falkoski, D.L.; Fialho, L.d.a..S.; de Rezende, S.T. Purification and characterization of Aspergillus terreus alpha-galactosidases and their use for hydrolysis of soymilk oligosaccharides (2011), Appl. Biochem. Biotechnol., 164, 1111-1125.
[Zhou 2010] Zhou, J.; Shi, P.; Huang, H.; Cao, Y.; Meng, K.; Yang, P.; Zhang, R.; Chen, X.; Yao, B. A new beta-galactosidase from symbiotic Flavobacterium sp. TN17 reveals four residues essential for beta-galactosidase activity of gastrointestinal bacteria (2010), Appl. Microbiol. Biotechnol., 88, 1297-1309.
[Wang 2010] Wang, H.; Luo, H.; Li, J.; Bai, Y.; Huang, H.; Shi, P.; Fan, Y.; Yao, B. An alpha-galactosidase from an acidophilic Bispora sp. MEY-1 strain acts synergistically with beta-mannanase (2010), Biores. Technol., 101, 8376-8382.
[Nakai 2010] Nakai, H.; Baumann, M.J.; Petersen, B.O.; Westphal, Y.; Hachem, M.A.; Dilokpimol, A.; Duus, J.?.; Schols, H.A.; Svensson, B. Aspergillus nidulans alpha-galactosidase of glycoside hydrolase family 36 catalyses the formation of alpha-galacto-oligosaccharides by transglycosylation (2010), FEBS J., 277, 3538-3551.
[Fernandez-Leiro 2010b] Fernandez-Leiro, R.; Pereira-Rodriguez, A.; Cerdan, M.E.; Becerra, M.; Sanz-Aparicio, J. Structural analysis of Saccharomyces cerevisiae alpha-galactosidase and its complexes with natural substrates reveals new insights into substrate specificity of GH27 glycosidases (2010), J. Biol. Chem., 285, 28020-28033.
[Simila 2010] Simila, J.; Gernig, A.; Murray, P.; Fernandes, S.; Tuohy, M.G. Cloning and expression of a thermostable alpha-galactosidase from the thermophilic fungus Talaromyces emersonii in the methylotrophic yeast Pichia pastoris (2010), J. Microbiol. Biotechnol., 20, 1653-1663.
[Fredslund 2011] Fredslund, F.; Hachem, M.A.; Larsen, R.J.; S?rensen, P.G.; Coutinho, P.M.; Lo Leggio, L.; Svensson, B. Crystal structure of alpha-galactosidase from Lactobacillus acidophilus NCFM: insight into tetramer formation and substrate binding (2011), J. Mol. Biol., 412, 466-480.
[Tsukimura 2011] Tsukimura, T.; Chiba, Y.; Ohno, K.; Saito, S.; Tajima, Y.; Sakuraba, H. Molecular mechanism for stabilization of a mutant alpha-galactosidase A involving M51I amino acid substitution by imino sugars (2011), Mol. Genet. Metab., 103, 26-32.
[Bakunina 2014] Bakunina, I.Y.; Balabanova, L.A.; Golotin, V.A.; Slepchenko, L.V.; Isakov, V.V.; Rasskazov, V.A. Stereochemical course of hydrolytic reaction catalyzed by alpha-galactosidase from cold adaptable marine bacterium of genus Pseudoalteromonas (2014), Front. Chem., 2, 89.
[Zhou 2012] Zhou, J.; Dong, Y.; Li, J.; Zhang, R.; Tang, X.; Mu, Y.; Xu, B.; Wu, Q.; Huang, Z. Cloning, heterologous expression, and characterization of novel protease-resistant alpha-galactosidase from new Sphingomonas strain (2012), J. Microbiol. Biotechnol., 22, 1532-1539.
[Lukas 2013] Lukas, J.; Giese, A.K.; Markoff, A.; Grittner, U.; Kolodny, E.; Mascher, H.; Lackner, K.J.; Meyer, W.; Wree, P.; Saviouk, V.; Rolfs, A. Functional characterisation of alpha-galactosidase a mutations as a basis for a new classification system in Fabry disease (2013), PLoS Genet., 9, e1003632.
[Brumer III 1999b] Brumer III, H.; Sims, P.; Sinnott, M. Lignocellulose degradation by Phanerochaete chrysosporium Purification and characterization of the main alpha-galactosidase (1999), Biochem. J., 339, 43-53 .
[Katrolia 2012] Katrolia, P.; Jia, H.; Yan, Q.; Song, S.; Jiang, Z.; Xu, H. Characterization of a protease-resistant alpha-galactosidase from the thermophilic fungus Rhizomucor miehei and its application in removal of raffinose family oligosaccharides (2012), Biores. Technol., 110, 578-586 .
[Yang 2015] Yang, D.; Tian, G.; Du, F.; Zhao, Y.; Zhao, L.; Wang, H.; Ng, T.B. A fungal alpha-galactosidase from Pseudobalsamia microspora capable of degrading raffinose family oligosaccharides (2015), Appl. Biochem. Biotechnol., 176, 2157-2169 .
[Yakimova 2017] Yakimova, B.; Tchorbanov, B.; Stoineva, I. Alpha-galactosidase and invertase from Penicillium chrysogenum sp.23 Purification, characteristics and hydrolysis of raffinose (2017), Bulg. Chem. Commun., 49, 101-106 .
[Baffa Junior 2018] Baffa Junior, J.; Viana, P.; de Rezende, S.; Soares, N.; Guimaraes, V. Immobilization of an alpha-galactosidase from Debaryomyces hansenni UFV-1 in cellulose film and its application in oligosaccharides hydrolysis (2018), Food Bioprod. Process., 111, 30-36 .